PTK2B (protein tyrosine kinase 2 beta)
Homo sapiens, PhosphoSitePlus regulatory sites

Protein type: EC 2.7.10.2; KINASE; Kinase, protein; Nuclear receptor co-regulator; Protein kinase, TK; Protein kinase, tyrosine (non-receptor)
UniProt: Q14289

Modified sites with a known effect (4):
- Y402 phosphorylation: CSIESDIyAEIPDET | function: protein degradation; molecular association, regulation; ubiquitination; intracellular localization; phosphorylation; enzymatic activity, induced | process: cell cycle regulation; cell motility, induced; cell motility, altered; signaling pathway regulation | protein binding: RASA1 (induced); SOCS2 (induced); Src (induced); HER2 (induced) | PMID 10713673; 10867021; 15070849; 15105428; 15778498; 16760434; 19919693; 20543098; 22802128; 25090023; 29133485; 32792487; 33277387
- S778 phosphorylation: HNVFKRHsMREEDFI | function: intracellular localization | PMID 22802128
- Y881 phosphorylation: DRTDDLVyLNVMELV | domain Focal_AT | function: molecular association, regulation | protein binding: GRB2 (induced) | note: Grb2 recruitment to SHPS1 | PMID 23612968
- Y906 phosphorylation: CQLPPEGyVVVVKNV | domain Focal_AT | function: molecular association, regulation | protein binding: SHP-2 (induced) | PMID 10880513
